Pathway figure: Neural circuits dysregulation
Paper: Shared Mechanisms and Integrated Management of Post-Stroke Pain and Depression: A Comprehensive Review. Yujia Jin, et al. Pain Ther. 2025 Nov 17;15(1). PMC12804574, F3

Caption: Neural circuits dysregulation. Stroke induces hyperactivation or suppression of specific neural circuits, leading to a comorbid state of pain and depression. The diagram summarizes the key neural pathways implicated in animal model studies of post-stroke pain (PSP)–post-stroke depression (PSD) comorbidity. mPFC medial prefrontal cortex, ACC anterior cingulate cortex, S1C primary somatosensory cortex, LHb lateral habenula, CA3 cornu ammonis 3, HPC hippocampus, BLA basolateral amygdala, Re nucleus reuniens, CeA central amygdala, VTA ventral tegmental area, LC locus coeruleus, DRN dorsal raphe nucleus, PF parafascicular thalamic nucleus, PO posterior nucleus
